# MITF
Type: protein
Organism: Homo sapiens
Identifier: O75030
Protein name: Microphthalmia-associated transcription factor

Targets:
- MITF increases the expression of ACP5 by transcriptional regulation (indirect). PMID 11481336
- MITF increases the expression of BCL2 by transcriptional regulation. PMID 12086670
- MITF increases the expression of BEST1 by transcriptional regulation (indirect). PMID 20530484, PMID 14982938
- MITF increases the expression of DCT by transcriptional regulation (indirect). PMID 22371403
- MITF increases the expression of MLANA by transcriptional regulation (indirect). PMID 12819038
- MITF increases the expression of OCA2 by transcriptional regulation (indirect). PMID 22234890
- MITF increases the expression of PMEL by transcriptional regulation (indirect). PMID 12819038
- MITF increases the expression of SERPINF1 by transcriptional regulation (indirect). PMID 22115973
- MITF increases the expression of TPSAB1 by transcriptional regulation. PMID 20513998
- MITF increases the expression of TRPM1 by transcriptional regulation (indirect). PMID 14744763
- MITF increases the expression of TYR by transcriptional regulation (indirect). PMID 10080955
- MITF increases the expression of TYRP1 by transcriptional regulation (indirect). PMID 22371403